Formation of the COPII vesicle on the surface of the endoplasmic reticulum
The COPII pathway and hematologic disease. Rami Khoriaty, et al. Blood. 2012 Jul 5;120(1):31-38. PMC3390960, Figure 1

Formation of the COPII vesicle on the surface of the endoplasmic reticulum. In yeasts, Sec12p recruits Sar1p to the ER membrane and converts Sar1p-GDP into Sar1p-GTP. Sar1p-GTP, through direct binding to Sec23p, recruits Sec23p-Sec24p heterodimers from the cytoplasm to the ER membrane. Sar1p, Sec23p, and Sec24p form the inner layer of the COPII coat and the prebudding complex that recruits Sec13p-Sec31p heterotetramers. Sec13p-Sec31p form the outer layer of the COPII coat and facilitate budding of the COPII-coated vesicles. Cargo selection occurs primarily through direct or indirect interaction with Sec24. In mammals, there are 2 paralogs for Sar1, 2 for Sec23, 4 for Sec24, and 2 for Sec31.

Possible Homo sapiens genes, matched automatically to the figure's text: SAR1A, SEC31A, SEC24A, SAR1B, SEC13, SEC31B, SEC23A, SEC24B, SEC24C, SEC23B, SEC24D
